GSPT1: innate immunity interactions
Curated in InnateDB. Organism: Homo sapiens.

GSPT1 physically interacts with MAP3K5 (physical interaction). coimmunoprecipitation, kidney cell line, PMID 17700517
GSPT1 physically interacts with XIAP (physical interaction). gst pull down, PMID 12865429; affinity chromatography technology, PMID 12865429; coimmunoprecipitation, kidney cell line, PMID 12865429
Ubiquitination reaction involving GSPT1 and BIRC2 (ubiquitination; GSPT1 as enzyme, BIRC2 as enzyme target). ubiquitination reaction, PMID 12865429
Ubiquitination reaction involving GSPT1 and UBB (ubiquitination reaction). ubiquitinase assay, T cell, T-lymphocyte cell line, PMID 24816145